RHEA:46588: calciol + 2 reduced [adrenodoxin] + O2 + 2 H(+) = calcidiol + 2 oxidized [adrenodoxin] + H2O

Left side:
- calciol: CHEBI:28940; formula C27H44O, charge 0; SMILES C=C1CC[C@H](O)C/C1=C/C=C1\CCC[C@]2(C)[C@@H]([C@H](C)CCCC(C)C)CC[C@@H]12
- O2 [dioxygen]: CHEBI:15379; formula O2, charge 0; SMILES O=O
- 2 x reduced [adrenodoxin]: GENERIC:9998; reactive part [2Fe-2S](1+) (CHEBI:33738)
- 2 x H(+) [hydron]: CHEBI:15378; formula H, charge 1; SMILES [H+]
Right side:
- calcidiol: CHEBI:17933; formula C27H44O2, charge 0; SMILES C=C1CC[C@H](O)C/C1=C/C=C1\CCC[C@]2(C)[C@@H]([C@H](C)CCCC(C)(C)O)CC[C@@H]12
- H2O [water]: CHEBI:15377; formula H2O, charge 0; SMILES O
- 2 x oxidized [adrenodoxin]: GENERIC:9999; reactive part [2Fe-2S](2+) (CHEBI:33737)
Reaction SMILES (left to right): [H][C@@]12CC[C@]([H])([C@H](C)CCCC(C)C)[C@@]1(C)CCC/C2=C\C=C1\C[C@@H](O)CCC1=C.S1[Fe]S[Fe+]1.S1[Fe]S[Fe+]1.O=O.[H+].[H+]>>[H][C@@]12CC[C@]([H])([C@H](C)CCCC(C)(C)O)[C@@]1(C)CCC/C2=C\C=C1\C[C@@H](O)CCC1=C.S1[Fe+]S[Fe+]1.S1[Fe+]S[Fe+]1.[H]O[H]
Status: approved, chemically balanced.

Enzymes curated in Swiss-Prot (4 proteins, 4 organisms):
- Homo sapiens (Human): CYP27A1, Sterol 26-hydroxylase, mitochondrial (Q02318; physiological direction left-to-right; experimental; PMID:15465040)
- Rattus norvegicus (Rat): Cyp27a1, Sterol 26-hydroxylase, mitochondrial (P17178; physiological direction left-to-right; experimental; PMID:2175615)
- Mus musculus (Mouse): Cyp27a1, Sterol 26-hydroxylase, mitochondrial (Q9DBG1; physiological direction left-to-right; by similarity)
- Oryctolagus cuniculus (Rabbit): CYP27A1, Sterol 26-hydroxylase, mitochondrial (P17177; physiological direction left-to-right; by similarity)

Literature: PMID:15465040
